aloesone biosynthesis I

1 reaction in ModelSEED biochemistry, ordered through shared intermediates.

1. RXN-7342.c (rxn24284): Acetyl-CoA + 5 H+ + 6 Malonyl-CoA => H2O + 7 CoA + 7 CO2 + 2-acetonyl-7-hydroxy-5-methylchromone. EC 2.3.1.-

Classes: Polyketide Biosynthesis; Secondary Metabolite Biosynthesis